PRMT6 (protein arginine methyltransferase 6)
Signalling relations curated in SPIKE. Organism: Homo sapiens.

Downstream: PRMT6 inhibits (-) THBS1 by transcription regulation [Michaud-Levesque 2009, PMID 19509293]
Downstream: PRMT6 regulates (effect not stated) HMGA1 by methylation [Sgarra 2006, PMID 16293633]
Downstream: PRMT6 activates (+) PGR [Harrison 2010, PMID 20047962]
Downstream: PRMT6 activates (+) ESR1 [Harrison 2010, PMID 20047962]
Downstream: PRMT6 inhibits (-) H3 by methylation, acting on H3C7. H3R2 methylation [Iberg 2008, PMID 18077460] [Guccione 2007, PMID 17898714]
Interacts with: HMGA2 (Y2H) [PMID 16293633, 17145710]; HMGA1 (Y2H) [PMID 17145710]